Causal activity model. Organism: Mus musculus.

1. activity of Ext1 [mutant phenotype: PMID 21743013]
   occurs in: retina [PMID 21743013]
   is causally upstream of or within step 2 (dendrite self-avoidance) [mutant phenotype: PMID 21743013]
2. dendrite self-avoidance
   part of: neuron development [PMID 21743013]
3. activity of Ext1 [mutant phenotype: PMID 21743013]
   occurs in: retina [PMID 21743013]
   is causally upstream of or within step 4 (neuron projection development) [mutant phenotype: PMID 21743013]
4. neuron projection development
   part of: neuron development [PMID 21743013]
5. activity of Ext1 [mutant phenotype: PMID 21743013]
   occurs in: retina [PMID 21743013]
   is causally upstream of or within step 6 (axon guidance) [mutant phenotype: PMID 21743013]
6. axon guidance
   part of: neuron development [PMID 21743013]
7. activity of Ext1 [mutant phenotype: PMID 21743013]
   is causally upstream of or within optic nerve development [mutant phenotype: PMID 21743013]

Gene products: Ext1

Model: Mouse Ext1 PMID:21743013